Relations of Homo sapiens PAXX in Comparative Toxicogenomics Database, through Pathway Commons
This database curates links between chemicals and genes. Its gene-to-gene pairs are inferred by rule, often only because both genes are linked to the same chemical, so the cited papers may not show a direct effect.

PAXX has its expression controlled by INS [PMID 28628672].
PAXX has its state changed by OGA.
PAXX is affected by 3-isobutyl-1-methyl-7H-xanthine [PMID 28628672]; FR900359 [PMID 37730182]; benzo[a]pyrene [PMID 27901495]; bisphenol A [PMID 28628672, 33376534]; bisphenol F [PMID 28628672]; coumestrol [PMID 19167446]; dexamethasone [PMID 28628672]; enzyme inhibitor [PMID 23301498]; indometacin [PMID 28628672]; ivermectin [PMID 32959892]; methyl methanesulfonate [PMID 23649840]; silicon dioxide [PMID 25895662]; valproic acid [PMID 29154799].